A pathway curated in 7 organisms.

Members:
- Protein phosphatase Mn(2+)-dependent 1K (EC 3.1.3.16, 3.1.3.52), 5 proteins: O-phospho-L-seryl-[3-methyl-2-oxobutanoate dehydrogenase] + H2O = L-seryl-[3-methyl-2-oxobutanoate dehydrogenase] + phosphate; O-phospho-L-seryl-[protein] + H2O = L-seryl-[protein] + phosphate
- [Methyl coenzyme M reductase]-L-arginine C-5-methyltransferase (EC 2.1.1.379), 2 proteins: L-arginyl-[methyl-coenzyme M reductase] + AH2 + 2 S-adenosyl-L-methionine = (5S)-C-methyl-L-arginyl-[methyl-coenzyme M reductase] + 5'-deoxyadenosine + L-methionine + A + S-adenosyl-L-homocysteine + 2 H(+)
- Branched-chain alpha-ketoacid dehydrogenase kinase (EC 2.7.11.1, 2.7.11.4), 1 protein: L-seryl-[3-methyl-2-oxobutanoate dehydrogenase] + ATP = O-phospho-L-seryl-[3-methyl-2-oxobutanoate dehydrogenase] + ADP + H(+); L-seryl-[protein] + ATP = O-phospho-L-seryl-[protein] + ADP + H(+)

Pathway: Protein modification.
